Category: Albuminuria
Organism: Homo sapiens
Source: DisGeNet, disease

Members (20):
1. ACE, AGT, CASP1, CD38, CP, GNAQ, GPC5, IL6, INS, LEPR, NCK1, NCK2, NPHS1, NPHS2, PTGS2, PYCARD, REN, SOD2, TNF, TSLP